MNXR203061: reaction in the MetaNetX namespace

Reaction: CMP-N-acetyl-8-O-acetyl-beta-neuraminate (MNXM1410718) = CMP-N-acetyl-7-O-acetyl-beta-neuraminate (MNXM148993)
Mass and charge balanced.

The same reaction in each source database:
- Rhea 79559: CMP-N-acetyl-7-O-acetyl-beta-neuraminate = CMP-N-acetyl-8-O-acetyl-beta-neuraminate
